Text mining of the figure suggests these Homo sapiens genes: NMRK1, SLC17A1, SLC25A33, CPSF4, TYRP1

Caption: The de novo biosynthetic pathway and salvage biosynthesis from nicotinic acid (NA) and nicotinamide (Nam) converge at NaMN. De novo biosynthesis consists of six enzyme-mediated transformation of tryptophan to NaMN. Salvage biosynthesis consists of a set of reactions from imported or salvaged NA, Nam or nicotinamide riboside (NR). NR is an unique precursor that can be converted to NAD+ without Qns1, the glutamine-dependent NAD+ synthetase.
Paper: Nrt1 and Tna1-Independent Export of NAD+ Precursor Vitamins Promotes NAD+ Homeostasis and Allows Engineering of Vitamin Production. Peter Belenky, et al. PLoS One. 2011;6(5):e19710. PMC3092764, F1
Pathway figure: Nrt1 and Tna1-Independent Export of NAD+ Precursor Vitamins Promotes NAD+ Homeostasis and Allows Engineering of Vitamin Production
